Reaction: Itraconazole + CYP51m <-> Enzyme-inhibitor complex (SABIO-RK)

Rattus norvegicus: sterol 14alpha-demethylase (EC 1.14.14.154), Cyp51a1 (Q64654). Source: Purification and characterization of rat sterol 14-demethylase P450 (CYP51) expressed in Escherichia coli (PMID 10544287).
  - CYP51m + Itraconazole => Enzyme-inhibitor complex